Enzyme: KLHL42
Organism: Homo sapiens
Modification: polyubiquitination
Protein name: Kelch-like protein 42

Substrates and sites (the sources may list a subunit or partner of the modifying enzyme):
1. PPP2R5E: Lys84 [SIGNOR; PMID 32071084]